# lactose:(acceptor) 3-oxidoreductase
KEGG reaction R01680

Equation
Lactose + Acceptor <=> 3-Ketolactose + Reduced acceptor

Compounds
  Acceptor (C00028)
  Reduced acceptor (C00030)
  Lactose (C00243, C12H22O11)
  3-Ketolactose (C05403, C12H20O11)

Substrate-product pairs
  Lactose / 3-Ketolactose (RC00182)

Enzymes
  glucoside 3-dehydrogenase (acceptor) (EC 1.1.99.13)

Comment
  Same as: R06219
